Data on one enzyme class from the literature (BRENDA) (part 20 of 20)
Reaction: 2 pyruvate = 2-acetolactate + CO2

KM (mM):
- 70 pyruvate pH 6.5, 37°C; Lactococcus lactis [Kisrieva 2001]

Temperature Range [°C]:
- 38 40 pH 6.5; Lactococcus lactis [Kisrieva 2001]

pH Optimum:
- 5.8 acetate buffer; Lactococcus lactis [Kisrieva 2001]

pH Range:
- 6.5 7 phosphate buffer; Lactococcus lactis [Kisrieva 2001]

Organism:
- isozyme AHAS I; Escherichia coli [Megha Karanth 2009]
- isozyme III; Escherichia coli [Kaplun 2006]

Enzyme: EC 2.2.1.6: acetolactate synthase.
Names used:
- the enzyme belongs to the ThDP-dependent family of enzymes; Salmonella enterica subsp. enterica serovar Typhimurium, Escherichia coli, Nicotiana tabacum, Arabidopsis thaliana, Brassica napus, Nitrosomonas europaea, Helianthus annuus, Thermotoga maritima, Gossypium hirsutum, Saccharomyces cerevisiae [Duggleby 2008]
- aceto-hydroxy acid synthase; Anabaena azotica [Zheng 2015]
- acetohydroxy acid synthase; Escherichia coli, Brassica rapa subsp. oleifera, Nicotiana tabacum, Mycobacterium tuberculosis, Saccharomyces cerevisiae, Haloferax volcanii, Thermotoga maritima, Schoenoplectiella juncoides, Oryza sativa Indica Group [Vinogradov 2005, Wang 2007, Kim 2005, Le 2005b, Karim 2006, Choi 2005, Le 2005c, Kaplun 2006, McCourt 2005, Vyazmensky 2000, Eram 2015, Yamato 2013, Piao 2018]
- acetohydroxy acid synthase I; Escherichia coli K-12 [Lee 2005]
- acetohydroxyacid synthase; Corynebacterium glutamicum, Saccharomyces cerevisiae, Escherichia coli, Mycobacterium tuberculosis, Arabidopsis thaliana, Haemophilus influenzae, Bacillus anthracis, Mycobacterium avium, Mycobacterium kansasii, Mycobacteroides abscessus, Salmonella enterica subsp. enterica serovar Typhimurium, Nicotiana tabacum, Brassica napus, Nitrosomonas europaea, Helianthus annuus, Thermotoga maritima, Gossypium hirsutum, Pseudomonas aeruginosa, Myosoton aquaticum, Zea mays, Echinochloa crus-galli, Amaranthus retroflexus, Digitaria adscendens, Chenopodium quinoa, Raphanus sativus, Descurainia sophia [Elisakova 2005, Lee 2006, Vinogradov 2006, Choi 2006, Chipman 2006, Li 2006, Choi 2007a, Choi 2007b, Yu 2007, Sohn 2008, He 2007, Duggleby 2008, Eram 2015, Gokhale 2015, Baig 2013, Baig 2014, Liu 2015, Ochogavia 2014, Lonhienne 2017a, Huppatz 1985b, Baig 2015, Wei 2017, Lonhienne 2017b, Mestanza 2015, Liu 2019]
- acetohydroxyacid synthase; further papers [Lu 2015, Garcia 2017a, Qu 2017, Li 2018, Vercellino 2018, Yang 2018, Garcia 2017b, Lonhienne 2018]
- acetolactate synthase; Pyrococcus furiosus, Bacillus licheniformis, Arabidopsis thaliana, Mycobacterium tuberculosis, Oryza sativa, Descurainia sophia, Papaver rhoeas, Oryza sativa Indica Group [Nguyen 2016, Huo 2018, Lv 2018, Lu 2015, Sun 2016, Yang 2018, Scarabel 2015, Piao 2018]
- acetolactate-synthase; Alopecurus myosuroides [Gardin 2015]
- AHAS; Corynebacterium glutamicum, Escherichia coli, Saccharomyces cerevisiae, Brassica rapa subsp. oleifera, Nicotiana tabacum, Mycobacterium tuberculosis, Arabidopsis thaliana, Haemophilus influenzae, Bacillus anthracis, Mycobacterium avium, Mycobacterium kansasii, Mycobacteroides abscessus, Salmonella enterica subsp. enterica serovar Typhimurium, Brassica napus, Nitrosomonas europaea, Helianthus annuus, Thermotoga maritima, Gossypium hirsutum, Haloferax volcanii, Pseudomonas aeruginosa, Myosoton aquaticum, Zea mays, Echinochloa crus-galli, Amaranthus retroflexus, Digitaria adscendens, Raphanus sativus, Descurainia sophia, Oryza sativa Indica Group, Anabaena azotica [Elisakova 2005, Vinogradov 2005, Lee 2006, Vinogradov 2006, Wang 2007, Kim 2005, Le 2005b, Choi 2006, Karim 2006, Chipman 2006, Choi 2005, Li 2006, Le 2005c, Kaplun 2006, McCourt 2005, Choi 2007a, Choi 2007b, Yu 2007, Sohn 2008, He 2007, Duggleby 2008, Steinmetz 2010, Vyazmensky 2000, Eram 2015, Gokhale 2015]
- AHAS; further papers [Baig 2013, Baig 2014, Liu 2015, Ochogavia 2014, Lonhienne 2017a, Huppatz 1985b, Baig 2015, Wei 2017, Lv 2018, Lonhienne 2017b, Liu 2019, Lu 2015, Garcia 2017a, Qu 2017, Li 2018, Vercellino 2018, Yang 2018, Piao 2018, Garcia 2017b, Lonhienne 2018, Zheng 2015]
- AHAS II; Escherichia coli [Vyazmensky 2011]
- AHAS1; Helianthus annuus [Ochogavia 2014]
- AHAS1 (isoform); Chenopodium quinoa [Mestanza 2015]
- AHAS2; Helianthus annuus [Ochogavia 2014]
- AHAS2 (isoform); Chenopodium quinoa [Mestanza 2015]
- AHAS3; Helianthus annuus [Ochogavia 2014]
- AHASL; Thermotoga maritima [Eram 2015]
- AHASS; Thermotoga maritima [Eram 2015]
- alpha-acetolactate synthase; Klebsiella pneumoniae, Lactococcus lactis [Guo 2014, Zuljan 2014]
- ALS; Klebsiella pneumoniae, Enterococcus faecalis, Pyrococcus furiosus, Pyricularia oryzae, Myosoton aquaticum, Helianthus annuus, Arabidopsis thaliana, Poa annua, Thermus thermophilus, Schoenoplectiella juncoides, Streptococcus thermophilus, Brassica napus, Alopecurus myosuroides, Mycobacterium tuberculosis, Oryza sativa, Papaver rhoeas, Anabaena azotica [Guo 2014, Lee 2013a, Lee 2013b, Lee 2015, Nguyen 2016, Du 2013, Liu 2015, Ochogavia 2014, Brosnan 2016, Cheng 2016, Yamato 2013, Akyol 2015, Hu 2015, Gardin 2015, Lv 2018, Lu 2015, Sun 2016, Scarabel 2015, Zheng 2015]
- ALS1; Schoenoplectiella juncoides, Descurainia sophia, Oryza sativa Japonica Group [Uchino 2007b, Uchino 2008, Yang 2018, Buffon 2020, Fang 2020]
- ALS1 (isoform); Schoenoplectiella juncoides [Yamato 2013]
- ALS1R; Brassica napus [Hu 2015]
- ALS2; Schoenoplectiella juncoides [Uchino 2007b, Uchino 2008]
- ALS2 (isoform); Schoenoplectiella juncoides [Yamato 2013]
- AlsS; Bacillus subtilis, Bacillus licheniformis [Atsumi 2009, Sommer 2015, Huo 2018]
- CalS; Enterococcus faecalis [Lee 2013b, Lee 2015]
- catabolic acetolactate synthase; Enterococcus faecalis [Lee 2013b, Lee 2015]
- Ilv2; Saccharomyces cerevisiae [Lee 2012]
- Ilv2 (isoform); Pyricularia oryzae [Du 2013]
- Ilv6 (isoform); Pyricularia oryzae [Du 2013]
- ilvB; Corynebacterium glutamicum, Streptomyces virginiae, Escherichia coli [Krause 2010, Kyselkova 2010, Pham 2010]
- ilvB (catalytic subunit); Corynebacterium glutamicum [Liu 2019]
- ilvB1; Mycobacterium tuberculosis [Singh 2011]
- ilvB2; Mycobacterium tuberculosis [Singh 2011]
- ilvG; Mycobacterium tuberculosis [Singh 2011]
- IlvN; Streptomyces virginiae [Kopecky 1999, Kyselkova 2010]
- IlvN (regulatory subunit); Corynebacterium glutamicum [Liu 2019]
- ilvX; Mycobacterium tuberculosis [Singh 2011]
- Moilv2; Pyricularia oryzae [Du 2013]
- Moilv6; Pyricularia oryzae [Du 2013]
- Os02g30630; Oryza sativa Japonica Group [Buffon 2020]
- PF0935; Pyrococcus furiosus [Nguyen 2016]
- sll1981; Synechocystis sp. [Chatterjee 2006]
- TM_0548; Thermotoga maritima [Eram 2015]
- TM_0549; Thermotoga maritima [Eram 2015]
- TTHA1213; Thermus thermophilus [Cheng 2016]

References:
[Kisrieva 2001] Kisrieva, Y.S.; Serebrennikov, V.M.; Eneiskaya, E.V.; Zagustina, N.A.; Bezborodov, A.M. Isolation, purification, and characterization of acetolactate synthase from a Lactococcus lactis culture (2001), Appl. Biochem. Microbiol., 37, 201-205.
[Kopecky 1999] Kopecky, J.; Janata, J.; Pospisil, S.; Felsberg, J.; Spizek, J. Mutations in two distinct regions of acetolactate synthase regulatory subunit from Streptomyces cinnamonensis result in the lack of sensitivity to end-product inhibition (1999), Biochem. Biophys. Res. Commun., 266, 162-166.
[Elisakova 2005] Elisakova, V.; Patek, M.; Holatko, J.; Nesvera, J.; Leyval, D.; Goergen, J.L.; Delaunay, S. Feedback-resistant acetohydroxy acid synthase increases valine production in Corynebacterium glutamicum (2005), Appl. Environ. Microbiol., 71, 207-213.
[Vinogradov 2005] Vinogradov, M.; Kaplun, A.; Vyazmensky, M.; Engel, S.; Golbik, R.; Tittmann, K.; Uhlemann, K.; Meshalkina, L.; Barak, Z.; Huebner, G.; Chipman, D.M. Monitoring the acetohydroxy acid synthase reaction and related carboligations by circular dichroism spectroscopy (2005), Anal. Biochem., 342, 126-133.
[Lee 2006] Lee, Y.T.; Duggleby, R.G. Mutations in the regulatory subunit of yeast acetohydroxyacid synthase affect its activation by MgATP (2006), Biochem. J., 395, 331-336.
[Vinogradov 2006] Vinogradov, V.; Vyazmensky, M.; Engel, S.; Belenky, I.; Kaplun, A.; Kryukov, O.; Barak, Z.; Chipman, D.M. Acetohydroxyacid synthase isozyme I from Escherichia coli has unique catalytic and regulatory properties (2006), Biochim. Biophys. Acta, 1760, 356-363.
[Wang 2007] Wang, J.G.; Xiao, Y.J.; Li, Y.H.; Ma, Y.; Li, Z.M. Identification of some novel AHAS inhibitors via molecular docking and virtual screening approach (2007), Bioorg. Med. Chem., 15, 374-380.
[Kim 2005] Kim, J.; Choi, J.; Kim, B.; Yoon, M. Characterization of the catalytic properties of recombinant acetohydroxyacid synthase from tobacco (2005), Bull. Korean Chem. Soc., 26, 260-264.
[Le 2005b] Le, D.T.; Choi, J. FAD-independent and herbicide-resistant mutants of tobacco acetohydroxy acid synthase (2005), Bull. Korean Chem. Soc., 26, 916-920.
[Choi 2006] Choi, K.; Noh, K.M.; Choi, J.; Park, J.; Won, H.; Kim, J.; Kim, J.; Yoon, M. Sulfonylurea is a non-competitive inhibitor of acetohydroxyacid synthase from Mycobacterium tuberculosis (2006), Bull. Korean Chem. Soc., 27, 1697-1700.
[Karim 2006] Karim, M.; Shim, M.; Kim, J.; Choi, K.; Kim, J.; Choi, J.; Yoon, M. The catalytic role of the W573 in the mobile loop of recombinant acetohydroxyacid synthase from tobacco (2006), Bull. Korean Chem. Soc., 27, 549-555.
[Chipman 2006] Chipman, D.M.; Duggleby, R.G.; Tittmann, K. Mechanisms of acetohydroxyacid synthases (2006), Curr. Opin. Chem. Biol., 10, 88.
[Choi 2005] Choi, K.J.; Yu, Y.G.; Hahn, H.G.; Choi, J.D.; Yoon, M.Y. Characterization of acetohydroxyacid synthase from Mycobacterium tuberculosis and the identification of its new inhibitor from the screening of a chemical library (2005), FEBS Lett., 579, 4903-4910.
[Li 2006] Li, Y.X.; Luo, Y.P.; Xi, Z.; Niu, C.; He, Y.Z.; Yang, G.F. Design and syntheses of novel phthalazin-1(2H)-one derivatives as acetohydroxyacid synthase inhibitors (2006), J. Agric. Food Chem., 54, 9135-9139.
[Le 2005c] Le, D.T.; Yoon, M.Y.; Kim, Y.T.; Choi, J.D. Roles of three well-conserved arginine residues in mediating the catalytic activity of tobacco acetohydroxy acid synthase (2005), J. Biochem., 138, 35-40.
[Kaplun 2006] Kaplun, A.; Vyazmensky, M.; Zherdev, Y.; Belenky, I.; Slutzker, A.; Mendel, S.; Barak, Z.; Chipman, D.M.; Shaanan, B. Structure of the regulatory subunit of acetohydroxyacid synthase isozyme III from Escherichia coli (2006), J. Mol. Biol., 357, 951-963.
[Lee 2005] Lee, C.R.; Koo, B.M.; Cho, S.H.; Kim, Y.J.; Yoon, M.J.; Peterkofsky, A.; Seok, Y.J. Requirement of the dephospho-form of enzyme IIANtr for derepression of Escherichia coli K-12 ilvBN expression (2005), Mol. Microbiol., 58, 334-344.
[Chatterjee 2006] Chatterjee, A.; Dastidar, K.G.; Maitra, S.; Das-Chatterjee, A.; Dihazi, H.; Eschrich, K.; Majumder, A.L. sll1981, an acetolactate synthase homologue of Synechocystis sp. PCC6803, functions as L-myo-inositol 1-phosphate synthase (2006), Planta, 224, 367-379.
[McCourt 2005] McCourt, J.A.; Duggleby, R.G. How an enzyme answers multiple-choice questions (2005), Trends Biochem. Sci., 30, 222-225.
[Atsumi 2009] Atsumi, S.; Li, Z.; Liao, J.C. Acetolactate synthase from Bacillus subtilis serves as a 2-ketoisovalerate decarboxylase for isobutanol biosynthesis in Escherichia coli (2009), Appl. Environ. Microbiol., 75, 6306-6311.
[Choi 2007a] Choi, K.J.; Noh, K.M.; Kim, D.E.; Ha, B.H.; Kim, E.E.; Yoon, M.Y. Identification of the catalytic subunit of acetohydroxyacid synthase in Haemophilus influenzae and its potent inhibitors (2007), Arch. Biochem. Biophys., 466, 24-30.
[Choi 2007b] Choi, K.; Pham, C.N.; Jung, H.; Han, S.; Choi, J.; Kim, J.; Yoon, M. Expression of acetohydroxyacid synthase from Bacillus anthracis and its potent inhibitors (2007), Bull. Korean Chem. Soc., 28, 1109-1113.
[Yu 2007] Yu, Z.; Niu, C.; Ban, S.; Wen, X.; Xi, Z. Study on structure-activity relationship of mutation-dependent herbicide resistance acetohydroxyacid synthase through 3D-QSAR and mutation (2007), Chin. Sci. Bull., 52, 1929-1941.
[Sohn 2008] Sohn, H.; Lee, K.S.; Ko, Y.K.; Ryu, J.W.; Woo, J.C.; Koo, D.W.; Shin, S.J.; Ahn, S.J.; Shin, A.R.; Song, C.H.; Jo, E.K.; Park, J.K.; Kim, H.J. In vitro and ex vivo activity of new derivatives of acetohydroxyacid synthase inhibitors against Mycobacterium tuberculosis and non-tuberculous mycobacteria (2008), Int. J. Antimicrob. Agents, 31, 567-571.
[He 2007] He, Y.Z.; Li, Y.X.; Zhu, X.L.; Xi, Z.; Niu, C.; Wan, J.; Zhang, L.; Yang, G.F. Rational design based on bioactive conformation analysis of pyrimidinylbenzoates as acetohydroxyacid synthase inhibitors by integrating molecular docking, CoMFA, CoMSIA, and DFT calculations (2007), J. Chem. Inf. Model., 47, 2335-2344.
[Megha Karanth 2009] Megha Karanth, N.; Mitra, A.; Sarma, S. Solution NMR studies of acetohydroxy acid synthase I: Identification of the sites of inter-subunit interactions using multidimensional NMR methods (2009), J. Mol. Catal. B, 61, 7-13.
[Duggleby 2008] Duggleby, R.G.; McCourt, J.A.; Guddat, L.W. Structure and mechanism of inhibition of plant acetohydroxyacid synthase (2008), Plant Physiol. Biochem., 46, 309-324.
[Uchino 2007b] Uchino, A.; Ogata, S.; Kohara, H.; Yoshida, S.; Yoshioka, T.; Watanabe, H. Molecular basis of diverse responses to acetolactate synthase-inhibiting herbicides in sulfonylurea-resistant biotypes of Schoenoplectus juncoides (2007), Weed Biol. Manag., 7, 89-96.
[Uchino 2008] Uchino, A.; Ogata, S.; Kohara, H.; Yoshida, S.; Yoshioka, T.; Watanabe, H. Molecular basis of diverse responses to acetolactate synthase-inhibiting herbicides in sulfonylurea-resistant biotypes of Schoenoplectus juncoides (2008), Weed Biol. Manag., 8, 146.
[Krause 2010] Krause, F.S.; Blombach, B.; Eikmanns, B.J. Metabolic engineering of Corynebacterium glutamicum for 2-ketoisovalerate production (2010), Appl. Environ. Microbiol., 76, 8053-8061.
[Kyselkova 2010] Kyselkova, M.; Janata, J.; Sagova-Mareckova, M.; Kopecky, J. Subunit-subunit interactions are weakened in mutant forms of acetohydroxy acid synthase insensitive to valine inhibition (2010), Arch. Microbiol., 192, 195-200.
[Steinmetz 2010] Steinmetz, A.; Vyazmensky, M.; Meyer, D.; Barak, Z.E.; Golbik, R.; Chipman, D.M.; Tittmann, K. Valine 375 and phenylalanine 109 confer affinity and specificity for pyruvate as donor substrate in acetohydroxy acid synthase isozyme II from Escherichia coli (2010), Biochemistry, 49, 5188-5199.
[Vyazmensky 2011] Vyazmensky, M.; Steinmetz, A.; Meyer, D.; Golbik, R.; Barak, Z.; Tittmann, K.; Chipman, D.M. Significant catalytic roles for Glu47 and Gln 110 in all four of the C-C bond-making and -breaking steps of the reactions of acetohydroxyacid synthase II (2011), Biochemistry, 50, 3250-3260.
[Pham 2010] Pham, N.C.; Moon, J.Y.; Cho, J.H.; Lee, S.J.; Park, J.S.; Kim, D.E.; Park, Y.; Yoon, M.Y. Characterization of acetohydroxyacid synthase I from Escherichia coli K-12 and identification of its inhibitors (2010), Biosci. Biotechnol. Biochem., 74, 2281-2286.
[Singh 2011] Singh, V.; Chandra, D.; Srivastava, B.S.; Srivastava, R. Biochemical and transcription analysis of acetohydroxyacid synthase isoforms in Mycobacterium tuberculosis identifies these enzymes as potential targets for drug development (2011), Microbiology, 157, 29-37.
[Vyazmensky 2000] Vyazmensky, M.; Barak, Z.; Chipman, D.M., Eichler, J. Characterization of acetohydroxy acid synthase activity in the archaeon Haloferax volcanii (2000), Comp. Biochem. Physiol. B Biochem. Mol. Biol., 125, 205-210.
[Eram 2015] Eram, M.; Sarafuddin, B.; Gong, F.; Ma, K. Characterization of acetohydroxyacid synthase from the hyperthermophilic bacterium (2015), Biochem. Biophys. Rep., 4, 89-97.
[Guo 2014] Guo, X.W.; Zhang, Y.H.; Cao, C.H.; Shen, T.; Wu, M.Y.; Chen, Y.F.; Zhang, C.Y.; Xiao, D.G. Enhanced production of 2,3-butanediol by overexpressing acetolactate synthase and acetoin reductase in Klebsiella pneumoniae (2014), Biotechnol. Appl. Biochem., 61, 707-715.
[Lee 2013a] Lee, M.; Lee, S.; Cho, J.; Ryu, S.; Koo, B.; Yoon, M. Role of a highly conserved and catalytically important glutamate-49 in the Enterococcus faecalis acetolactate synthase (2013), Bull. Korean Chem. Soc., 34, 669-672.
[Sommer 2015] Sommer, B.; von Moeller, H.; Haack, M.; Qoura, F.; Langner, C.; Bourenkov, G.; Garbe, D.; Loll, B.; Brueck, T. Detailed structure-function correlations of Bacillus subtilis acetolactate synthase (2015), ChemBioChem, 16, 110-118.
[Gokhale 2015] Gokhale, K.; Tilak, B. Mechanisms of bacterial acetohydroxyacid synthase (AHAS) and specific inhibitors of Mycobacterium tuberculosis AHAS as potential drug candidates against tuberculosis (2015), Curr. Drug Targets, 16, 689-699.
[Lee 2013b] Lee, S.; Kim, J.; La, I.; Kim, S.; Yoon, M. Characterization of recombinant FAD-independent catabolic acetolactate synthase from Enterococcus faecalis V583 (2013), Enzyme Microb. Technol., 52, 54-59.
[Baig 2013] Baig, I.A.; Gedi, V.; Lee, S.C.; Koh, S.H.; Yoon, M.Y. Role of a highly conserved proline-126 in ThDP binding of Mycobacterium tuberculosis acetohydroxyacid synthase (2013), Enzyme Microb. Technol., 53, 243-249.
[Baig 2014] Baig, I.A.; Moon, J.Y.; Kim, M.S.; Koo, B.S.; Yoon, M.Y. Structural and functional significance of the highly-conserved residues in Mycobacterium tuberculosis acetohydroxyacid synthase (2014), Enzyme Microb. Technol., 58-59, 52-59.
[Lee 2015] Lee, S.C.; Jung, I.P.; Baig, I.A.; Chien, P.N.; La, I.J.; Yoon, M.Y. Mutational analysis of critical residues of FAD-independent catabolic acetolactate synthase from Enterococcus faecalis V583 (2015), Int. J. Biol. Macromol., 72, 104-109.
[Zuljan 2014] Zuljan, F.A.; Repizo, G.D.; Alarcon, S.H.; Magni, C. alpha-Acetolactate synthase of Lactococcus lactis contributes to pH homeostasis in acid stress conditions (2014), Int. J. Food Microbiol., 188, 99-107.
[Nguyen 2016] Nguyen, D.; Lipscomb, G.; Schut, G.; Vaccaro, B.; Basen, M.; Kelly, R.; Adams, M. Temperature-dependent acetoin production by Pyrococcus furiosus is catalyzed by a biosynthetic acetolactate synthase and its deletion improves ethanol production (2016), Metab. Eng., 34, 71-79.
[Du 2013] Du, Y.; Zhang, H.; Hong, L.; Wang, J.; Zheng, X.; Zhang, Z. Acetolactate synthases MoIlv2 and MoIlv6 are required for infection-related morphogenesis in Magnaporthe oryzae (2013), Mol. Plant Pathol., 14, 870-884.
[Liu 2015] Liu, W.; Yuan, G.; Du, L.; Guo, W.; Li, L.; Bi, Y.; Wang, J. A novel Pro197Glu substitution in acetolactate synthase (ALS) confers broad-spectrum resistance across ALS inhibitors (2015), Pestic. Biochem. Physiol., 117, 31-38.
[Ochogavia 2014] Ochogavia, A.C.; Breccia, G.; Vega, T.; Felitti, S.A.; Picardi, L.A.; Nestares, G. Acetohydroxyacid synthase activity and transcripts profiling reveal tissue-specific regulation of ahas genes in sunflower (2014), Plant Sci., 224, 144-150.
[Brosnan 2016] Brosnan, J.T.; Vargas, J.J.; Breeden, G.K.; Grier, L.; Aponte, R.A.; Tresch, S.; Laforest, M. A new amino acid substitution (Ala-205-Phe) in acetolactate synthase (ALS) confers broad spectrum resistance to ALS-inhibiting herbicides (2016), Planta, 243, 149-159.
[Cheng 2016] Cheng, M.; Yoshiyasu, H.; Okano, K.; Ohtake, H.; Honda, K. Redirection of the reaction specificity of a thermophilic acetolactate synthase toward acetaldehyde formation (2016), PLoS ONE, 11, e0146146.
[Yamato 2013] Yamato, S.; Sada, Y.; Ikeda, H. Characterization of acetolactate synthase from sulfonylurea herbicide-resistant Schoenoplectus juncoides (2013), Weed Biol. Manag., 13, 104-113.
[Lee 2012] Lee, W.; Seo, S.; Bae, Y.; Nan, H.; Jin, Y.; Seo, J. Isobutanol production in engineered Saccharomyces cerevisiae by overexpression of 2-ketoisovalerate decarboxylase and valine biosynthetic enzymes (2012), Bioprocess Biosyst. Eng., 35, 1467-1475.
[Akyol 2015] Akyol, I.; Ozcelik, F.G.; Karakas-Sen, A.; Ozkose, E.; Gezginc, Y.; Ekinci, M.S. Cloning and overexpression of the als, pflA, and adhB genes in Streptococcus thermophilus and their effects on metabolite formation (2015), Mol. Biotechnol., 57, 923-930.
[Lonhienne 2017a] Lonhienne, T.; Garcia, M.D.; Guddat, L.W. The role of a FAD cofactor in the regulation of acetohydroxyacid synthase by redox signaling molecules (2017), J. Biol. Chem., 292, 5101-5109.
[Huppatz 1985b] Huppatz, J.L.; Casida, J.E. Acetohydroxyacid synthase inhibitors N-phthalyl-L-valine anilide and related compounds (1985), Z. Naturforsch. C, 40, 652-656 .
[Hu 2015] Hu, M.; Pu, H.; Long, W.; Gao, J.; Qi, C.; Zhang, J.; Chen, S. Enzymatic characteristics of acetolactate synthase mutant S638N in Brassica napus and its resistance to ALS inhibitor herbicides (2015), Acta Agron. Sin., 41, 1353-1360 .
[Baig 2015] Baig, I.A.; Moon, J.Y.; Lee, S.C.; Ryoo, S.W.; Yoon, M.Y. Development of ssDNA aptamers as potent inhibitors of Mycobacterium tuberculosis acetohydroxyacid synthase (2015), Biochim. Biophys. Acta, 1854, 1338-1350 .
[Wei 2017] Wei, W.; Zhou, S.; Cheng, D.; Li, Y.; Liu, J.; Xie, Y.; Li, Y.; Li, Z. Design, synthesis and herbicidal activity study of aryl 2,6-disubstituted sulfonylureas as potent acetohydroxyacid synthase inhibitors (2017), Bioorg. Med. Chem. Lett., 27, 3365-3369 .
[Huo 2018] Huo, Y.; Zhan, Y.; Wang, Q.; Li, S.; Yang, S.; Nomura, C.T.; Wang, C.; Chen, S. Acetolactate synthase (AlsS) in Bacillus licheniformis WX-02 enzymatic properties and efficient functions for acetoin/butanediol and L-valine biosynthesis (2018), Bioprocess Biosyst. Eng., 41, 87-96 .
[Gardin 2015] Gardin, J.A.; Gouzy, J.; Carrere, S.; Delye, C. ALOMYbase, a resource to investigate non-target-site-based resistance to herbicides inhibiting acetolactate-synthase (ALS) in the major grass weed Alopecurus myosuroides (black-grass) (2015), BMC Genomics, 16, 590 .
[Lv 2018] Lv, X.H.; Ren, Z.L.; Liu, H.; Li, H.D.; Li, Q.S.; Wang, L.; Zhang, L.S.; Yao, X.K.; Cao, H.Q. Design, synthesis and biological evaluation of novel pyrazole sulfonamide derivatives as potential AHAS inhibitors (2018), Chem. Pharm. Bull., 66, 358-362 .
[Lonhienne 2017b] Lonhienne, T.; Garcia, M.; Noble, C.; Harmer, J.; Fraser, J.; Williams, C.; Guddat, L. High resolution crystal structures of the acetohydroxyacid synthase-pyruvate complex provide new insights into its catalytic mechanism (2017), ChemistrySelect, 2, 11981-11988 .
[Mestanza 2015] Mestanza, C.; Riegel, R.; Silva, H.; Vasquez, S. Characterization of the acetohydroxyacid synthase multigene family in the tetraploide plant Chenopodium quinoa (2015), Electron. J. Biotechnol., 18, 393-398 .
[Liu 2019] Liu, Y.; Wang, X.; Zhan, J.; Hu, J. The 138th residue of acetohydroxyacid synthase in Corynebacterium glutamicum is important for the substrate binding specificity (2019), Enzyme Microb. Technol., 129, 109357 .
[Lu 2015] Lu, W.; Baig, I.A.; Sun, H.J.; Cui, C.J.; Guo, R.; Jung, I.P.; Wang, D.; Dong, M.; Yoon, M.Y.; Wang, J.G. Synthesis, crystal structure and biological evaluation of substituted quinazolinone benzoates as novel antituberculosis agents targeting acetohydroxyacid synthase (2015), Eur. J. Med. Chem., 94, 298-305 .
[Garcia 2017a] Garcia, M.D.; Wang, J.G.; Lonhienne, T.; Guddat, L.W. Crystal structure of plant acetohydroxyacid synthase, the target for several commercial herbicides (2017), FEBS J., 284, 2037-2051 .
[Qu 2017] Qu, R.Y.; Yang, J.F.; Devendar, P.; Kang, W.M.; Liu, Y.C.; Chen, Q.; Niu, C.W.; Xi, Z.; Yang, G.F. Discovery of New 2-[(4,6-Dimethoxy-1,3,5-triazin-2-yl)oxy]-6-(substituted phenoxy)benzoic acids as flexible inhibitors of Arabidopsis thaliana acetohydroxyacid synthase and its P197L Mutant (2017), J. Agric. Food Chem., 65, 11170-11178 .
[Li 2018] Li, K.J.; Qu, R.Y.; Liu, Y.C.; Yang, J.F.; Devendar, P.; Chen, Q.; Niu, C.W.; Xi, Z.; Yang, G.F. Design, synthesis, and herbicidal activity of pyrimidine-biphenyl hybrids as novel acetohydroxyacid synthase inhibitors (2018), J. Agric. Food Chem., 66, 3773-3782 .
[Sun 2016] Sun, Y.; Zhang, X.; Wu, C.; He, Y.; Ma, Y.; Hou, H.; Guo, X.; Du, W.; Zhao, Y.; Xia, L. Engineering herbicide-resistant rice plants through CRISPR/Cas9-mediated homologous recombination of acetolactate synthase (2016), Mol. Plant, 9, 628-631 .
[Vercellino 2018] Vercellino, R.B.; Pandolfo, C.E.; Breccia, G.; Cantamutto, M.; Presotto, A. AHAS Trp574Leu substitution in Raphanus sativus L. screening, enzyme activity and fitness cost (2018), Pest Manag. Sci., 74, 1600-1607 .
[Yang 2018] Yang, Q.; Deng, W.; Wang, S.; Liu, H.; Li, X.; Zheng, M. Effects of resistance mutations of Pro197, Asp376 and Trp574 on the characteristics of acetohydroxyacid synthase (AHAS) isozymes (2018), Pest Manag. Sci., 74, 1870-1879 .
[Scarabel 2015] Scarabel, L.; Pernin, F.; Delye, C. Occurrence, genetic control and evolution of non-target-site based resistance to herbicides inhibiting acetolactate synthase (ALS) in the dicot weed Papaver rhoeas (2015), Plant Sci., 238, 158-169 .
[Piao 2018] Piao, Z.; Wang, W.; Wei, Y.; Zonta, F.; Wan, C.; Bai, J.; Wu, S.; Wang, X.; Fang, J. Characterization of an acetohydroxy acid synthase mutant conferring tolerance to imidazolinone herbicides in rice (Oryza sativa) (2018), Planta, 247, 693-703 .
[Garcia 2017b] Garcia, M.D.; Nouwens, A.; Lonhienne, T.G.; Guddat, L.W. Comprehensive understanding of acetohydroxyacid synthase inhibition by different herbicide families (2017), Proc. Natl. Acad. Sci. USA, 114, E1091-E1100 .
[Lonhienne 2018] Lonhienne, T.; Garcia, M.D.; Pierens, G.; Mobli, M.; Nouwens, A.; Guddat, L.W. Structural insights into the mechanism of inhibition of AHAS by herbicides (2018), Proc. Natl. Acad. Sci. USA, 115, E1945-E1954 .
[Zheng 2015] Zheng, P.; Sun, X.; Guo, L.; Shen, J. Cloning, expression, and characterization of an acetolactate synthase (ALS) gene from Anabaena azotica (2015), Process Biochem., 50, 1349-1356 .
[Buffon 2020] Buffon, G.; Lamb, T.I.; Lopes, M.C.B.; Sperotto, R.A.; Timmers, L.F.S.M. Push it to the limit Identification of novel amino acid changes on the acetolactate synthase enzyme of rice that putatively confer high level of tolerance to different imidazolinones (2020), Front. Bioeng. Biotechnol., 8, 73.
[Fang 2020] Fang, J.; Wan, C.; Wang, W.; Ma, L.; Wang, X.; Cheng, C.; Zhou, J.; Qiao, Y.; Wang, X. Engineering herbicide-tolerance rice expressing an acetohydroxyacid synthase with a single amino acid deletion (2020), Int. J. Mol. Sci., 21, 1265.